Possible Homo sapiens genes, matched automatically to the figure's text: STAT1, STAT5B, STAT2, JAK1, JAK2, REG3A, TYK2, STAT6, STAT5A, STAT4, JAK3, STAT3

Caption: Role of Janus kinases (Jaks) and signal transducers and activators of transcription (STATs) in cytokine signalling. Type I and Type II cytokine receptors associate with Jaks. Cytokine binding activates the Jaks, which phosphorylate the receptors allowing the recruitment of STATs. STATs are phosphorylated and accumulate in the nucleus where they regulate gene expression.
Paper: Targeting the Jak/STAT pathway for immunosuppression. J O'Shea. Ann Rheum Dis. 2004 Nov;63(Suppl 2):ii67-ii71. PMC1766780, Figure 1
Pathway figure: Role of Janus kinases (Jaks) and signal transducers and activators of transcription (STATs) in cytokine signalling
